Pathway figure: miRNAs control inflammatory response in ECs
Paper: Potential Role of microRNAs in Cardiovascular Disease: Are They up to Their Hype?. Bhanu Duggal, et al. Curr Cardiol Rev. 2016 Nov;12(4):304-310. PMC5304257, F2
Possible Homo sapiens genes, matched automatically to the figure's text: KLF2, CXCL1, CCL2

Caption: miRNAs control inflammatory response in ECs. miRNAs control the expression of inflammatory chemokines such as CCL2 and CXCL1, predominantly indirectly by regulating expression of signaling molecules of the NF-κB pathway. miR-103 and miR-92a target NF-κB inhibitor KLF2 & KLF4 and increase CCL2 and CXCL1 expression in ECs. miR-181-b inhibits the NF-κB mediated CXCL1 expression by suppressing the expression of importin-alpha3.
